Organism: Staphylococcus aureus subsp. aureus USA300_TCH1516
Source: Abasy Atlas

Targets (3):
- Sauraur_010100009155, recombination protein RecA
- recA (USA300HOU_1217), recombinase A
- USA300HOU_2490, fibronectin-binding protein B

Regulon: Sauraur_010100003247 regulon
